Histidine metabolism in Escherichia coli LF82
Subsystem of iLF82_1304, a genome-scale metabolic model of Escherichia coli LF82. It holds 1 reaction.

- H2O + Urocanate → 4-Imidazolone-5-propanoate in the cytosol. Urocanase (EC 4.2.1.49), no gene assigned. Closed in the default model.